# ADGRA signalling
Organism: Mus musculus
Source: CellChatDB v2

Ligand -> receptor pairs (+ joins subunits):
1. Sdc1 -> Adgra2 (cell-cell contact; PMID 31462748)
2. Sdc2 -> Adgra2 (cell-cell contact; PMID 31462748)
3. Itgav+Itgb3 -> Adgra2 (cell-cell contact; PMID 31462748)

Ligand-side genes: Itgav (Integrin alpha-V); Itgb3 (Integrin beta-3); Sdc1 (Syndecan-1); Sdc2 (Syndecan-2)
Receptor genes: Adgra2 (Adhesion G protein-coupled receptor A2)